A drug

## Properties
Formula: C11H14ClN. HCl
Exact mass: 231.0582
Mol weight: 232.1495

## Efficacy
Appetite suppressant, Serotonin 5-HT2c receptor agonist

## Targets
HTR2C

## Pathways of the targets
Neuroactive ligand-receptor interaction (hsa04080)
Serotonergic synapse (hsa04726)

Name of this drug: Lorcaserin hydrochloride (USAN)
KEGG drug D06613
Also called: APD-356; Belviq (TN)

## Classification
Anatomical Therapeutic Chemical (ATC) classification > A ALIMENTARY TRACT AND METABOLISM > A08 ANTIOBESITY PREPARATIONS, EXCL. DIET PRODUCTS > A08A ANTIOBESITY PREPARATIONS, EXCL. DIET PRODUCTS > A08AA Centrally acting antiobesity products > A08AA11 Lorcaserin
Target-based classification of drugs > G Protein-coupled receptors > Rhodopsin family > Serotonin > HTR2C
New drug approvals in the USA [br08319.html] > New molecular entities and new therapeutic biological products
New drug approvals in the USA, Europe and Japan [br08328.html] > Approval dates by FDA, EMA and PMDA

## Comment
ATC code: A08AA11
Chemical structure group: DG03052

## Cross-references
CAS: 846589-98-8
PubChem: 47208264
ChEBI: 65350
LigandBox: D06613
